Reaction: H2O + N6-Methyl-3',5'-adenosine bisphosphate <-> Phosphate + N6-Methyl-AMP (SABIO-RK)

Chromobacterium violaceum: 3',5'-nucleoside bisphosphate phosphatase (EC 3.1.3.97).
  N6-Methyl-3',5'-adenosine bisphosphate + H2O => Phosphate + N6-Methyl-AMP; pH 7.5, 30 °C; kcat 11.6 ± 0.4 s^-1, Km(N6-Methyl-3',5'-adenosine bisphosphate) 5.4e-06 ± 1e-06 M, kcat/Km(N6-Methyl-3',5'-adenosine bisphosphate) 2.1e+06 ± 4e+05 M^-1 s^-1